Organisms with evidence: Escherichia coli str. K-12 substr. MG1655, Salmonella enterica subsp. enterica serovar Typhimurium str. 14028S
Source: MetaCyc
The source copy stores no step order; order and directions below are inferred from shared metabolites.

Steps:
1. N6-(6-phospho-D-fructosyl)-L-lysine + H2O => β-D-glucose 6-phosphate + L-lysine
   enzyme: fructoselysine 6-phosphate deglycase [Escherichia coli], encoded by frlB (b3371); activated by EGTA (allosteric), EDTA (allosteric); inhibited by Zn2+; located in cytosol
   enzyme: fructoselysine 6-phosphate-deglycase [Salmonella enterica subsp. enterica serovar Typhimurium str. 14028S], encoded by gfrF (A0A0F6BB82)
   follows step 6
2. keto-D-fructose + L-lysine => N6-(D-glucosyl)-L-lysine + H2O (spontaneous)
   follows step 4
3. an [HPr protein]-Nπ-phospho-L-histidine + N6-(D-glucosyl)-L-lysine [out] => an [HPr]-L-histidine + N6-(6-phospho-D-glucosyl)-L-lysine (EC 2.7.1.-)
   enzyme: PTS transport of glucoselysine, gene not recorded
4. H2O + N6-(6-phospho-D-glucosyl)-L-lysine => L-lysine + D-fructofuranose 6-phosphate
   enzyme: glucoselysine 6-phosphate deglycase [Salmonella enterica subsp. enterica serovar Typhimurium str. 14028S], encoded by gfrE (A0A0F6BB81)
5. aldehydo-D-glucose + L-lysine => N6-(D-fructosyl)-L-lysine + H2O (spontaneous)
   follows step 1
6. an [HPr protein]-Nπ-phospho-L-histidine + N6-(D-fructosyl)-L-lysine [out] => an [HPr]-L-histidine + N6-(6-phospho-D-fructosyl)-L-lysine (EC 2.7.1.-)
   enzyme: PTS transport of fructoselysine, gene not recorded

Genes (3): frlB, gfrF, gfrE

The pathway described above is: fructosyllysine and glucosyllysine metabolism

Identifier: PWY1QP9-2
Pathway class: Sugar Derivative Degradation
Expected taxonomic range: Bacillota; Pseudomonadota
